Relations of Homo sapiens LUZP1 in Comparative Toxicogenomics Database, through Pathway Commons
Gene-to-gene relations here were derived automatically, often by joining two papers through a shared chemical. They need not mean that one gene acts on the other.

LUZP1 has its expression controlled by NOG [PMID 27188386].
LUZP1 has its state changed by AQP7 [PMID 11972053, 32406909]; AQP9 [PMID 11972053, 19341753, 32406909]; AS3MT [PMID 28537708, 32406909]; CTSL [PMID 23968587, 32406909]; GSTO1 [PMID 16930657, 32406909]; OGA; PNP [PMID 12928150, 19248796, 32406909]; SLCO1B1 [PMID 16479312, 32406909].
LUZP1 is affected by 2-methylcholine [PMID 21179406]; 4,4'-sulfonyldiphenol [PMID 31601247]; FR900359 [PMID 37730182]; aflatoxin B1 [PMID 30157460]; aristolochic acid A [PMID 33212167]; arsenite(3-) [PMID 32406909]; benzo[a]pyrene [PMID 27901495]; bisphenol A [PMID 31601247]; cadmium atom [PMID 23369406]; caffeine [PMID 35688186]; carbamazepine [PMID 25979313]; cisplatin [PMID 27392435]; cobalt dichloride [PMID 19320972]; coumarin [PMID 35688186]; crocidolite asbestos [PMID 24160326]; cyclosporin A [PMID 27989131]; dorsomorphin [PMID 27188386]; enzyme inhibitor [PMID 23301498]; folic acid [PMID 21867686]; fulvestrant [PMID 31601247]; isobutanol [PMID 29432896]; ivermectin [PMID 32959892]; methylmercury chloride [PMID 28001369]; paracetamol [PMID 22230336]; quercetin [PMID 35688186].
LUZP1 is affected by silicon dioxide [PMID 25895662]; sunitinib [PMID 31533062]; trichostatin A [PMID 26272509, 27188386, 28542535]; urethane [PMID 28818685].
LUZP1 is in a complex with G3BP1.